Regulon: NadR regulon
Species: Yersinia pestis KIM
Database: RegPrecise 3
Biological process: NAD biosynthesis
Effector: NAD
Regulator family: NadR
Regulator locus tag: y3736
Regulog: NadR - Enterobacteriales
Regulator type: Transcription factor
Regulation mode: repressor
Size: 2 genes in 1 operons
Method: comparative genomics reconstruction; positions are relative to the first gene's start codon

Regulated operons:
Operon nadA-pnuC
  Site: TGTTTAGGATAAAAAACA at -95 (score 6)
  nadA (y3052): Quinolinate synthetase (EC 4.1.99.-)
  pnuC (y3051): Ribosyl nicotinamide transporter, PnuC-like
